MNXR103507: RE1309

Reaction: NADH + secalciferol + H(+) + O2 = (23S)-23,25,26-trihydroxycalciol + NAD(+) + H2O
Mass and charge balanced.

The same reaction in each source database:
- BiGG RE1309M (RE1309): H2O H2O + Nicotinamide adenine dinucleotide + 23S,25,26-trihydroxyvitamin D3 = H+ + Nicotinamide adenine dinucleotide - reduced + O2 O2 + 24R,25-Dihydroxyvitamin D3
- VMH RE1309M: O2 + h + (24R)-24,25-dihydroxycalciol + Nicotinamide adenine dinucleotide - reduced => Water + Nicotinamide adenine dinucleotide + 23S,25,26-trihydroxyvitamin D3
